MNXR193994: reaction in the MetaNetX namespace

Reaction: precolibactin 1491 [side 1] + Na(+) [side 2] = precolibactin 1491 [side 2] + Na(+) [side 1]
Mass and charge balanced. Transport between compartments.
Compounds:
- precolibactin 1491 (MNXM1132182; metacycM:CPD-22722), C73H114N13O16S2, charge 1, SMILES CCCCCCCCCCCCCC(=O)N[C@H](CC(N)=O)C(=O)N[C@@H](C)CCC(=O)CC(=O)NC1(C(=O)CC(=O)NCC(=O)C2=CSC([C@@H]([NH3+])C(=O)C3=CSC(CNC(=O)CC(=O)C4(NC(=O)CC(=O)CC[C@H](C)NC(=O)[C@@H](CC(N)=O)NC(=O)CCCCCCCCCCCCC)CC4)=N3)=N2)CC1
- Na(+) (MNXM27; chebi:29101), Na, charge 1, SMILES [Na+]

The same reaction in each source database:
- MetaCyc TRANS-RXN-393: precolibactin 1491 [inside] + Na+ [outside] => precolibactin 1491 [outside] + Na+ [inside]
